1D-myo-inositol hexakisphosphate biosynthesis I (from Ins(1,4,5)P3)

Organisms with evidence: Saccharomyces cerevisiae, Homo sapiens, Arabidopsis thaliana
Source: MetaCyc

Steps:
1. D-myo-inositol (1,4,5)-trisphosphate + ATP => H+ + D-myo-inositol (1,3,4,5)-tetrakisphosphate + ADP (EC 2.7.1.127; 2.7.1.127-RXN)
   enzyme: inositol-1,4,5-trisphosphate 3-kinase [Saccharomyces cerevisiae], encoded by IPK2 (YDR173C)
   enzyme: 1-D-myo-inositol-1,4,5-trisphosphate 3-kinase [Homo sapiens], encoded by ITPKB (P27987); activated by Ca2+
   enzyme: inositol 1,4,5-trisphosphate 3-kinase [Homo sapiens], encoded by ITPKC (Q96DU7); activated by Ca2+
   enzyme: inositol 1,4,5-trisphosphate 3-kinase [Homo sapiens], encoded by IPMK (Q8NFU5); located in nuclear lumen
   enzyme: 1-D-myo-inositol-trisphosphate 3-kinase [Homo sapiens], encoded by ITPKA (P23677); activated by Ca2+
2. D-myo-inositol (1,4,5)-trisphosphate + ATP => H+ + D-myo-inositol (1,4,5,6)-tetrakisphosphate + ADP (EC 2.7.1.151; 2.7.1.151-RXN)
   enzyme: myo-inositol-1,4,5-trisphosphate 6-kinase [Arabidopsis thaliana], encoded by IPK2β (At5g61760), IPK2α (At5g07370)
   enzyme: inositol-1,4,5-trisphosphate 6-kinase [Saccharomyces cerevisiae], encoded by IPK2 (YDR173C)
3. D-myo-inositol (1,4,5,6)-tetrakisphosphate + ATP => H+ + D-myo-inositol 1,3,4,5,6-pentakisphosphate + ADP (EC 2.7.1.151; RXN-7162)
   enzyme: myo-inositol-1,4,5,6-tetrakrisphosphate 3-kinase [Arabidopsis thaliana], encoded by IPK2α (At5g07370)
   enzyme: myo-inositol (1,4,5,6)-tetrakisphosphate 3-phosphatase [Homo sapiens], encoded by IPMK (Q8NFU5); located in nuclear lumen
   enzyme: myo-inositol-1,4,5,6-tetratrisphosphate 3-kinase [Arabidopsis thaliana], encoded by IPK2β (At5g61760)
   enzyme: inositol-1,4,5,6-tetrakisphosphate 3-kinase [Saccharomyces cerevisiae], encoded by IPK2 (YDR173C)
4. D-myo-inositol (1,3,4,5)-tetrakisphosphate + ATP => H+ + D-myo-inositol 1,3,4,5,6-pentakisphosphate + ADP (EC 2.7.1.151; RXN-7184)
   enzyme: inositol-1,3,4,5-tetrakisphosphate 6-kinase [Saccharomyces cerevisiae], encoded by IPK2 (YDR173C)
   enzyme: myo-inositol-1,3,4,5-tetrakisphosphate 6-kinase [Arabidopsis thaliana], encoded by IPK2β (At5g61760), IPK2α (At5g07370)
   follows step 1
5. ATP + D-myo-inositol 1,3,4,5,6-pentakisphosphate => ADP + phytate + H+ (EC 2.7.1.158; RXN-7163)
   enzyme: inositol-1,3,4,5,6-pentakisphosphate 2-kinase [Homo sapiens], encoded by IPPK (Q9H8X2)
   enzyme: D-myo-inositol (1,3,4,5,6)-pentakisphosphate 2-kinase, gene not recorded (protein polyphosphate 2-kinase)
   enzyme: Ins(1,3,4,5,6)P5 2-kinase, gene not recorded; inhibited by Ca2+, potassium chloride
   enzyme: inositol (1,3,4,5,6)-pentakisphosphate 2-kinase [Saccharomyces cerevisiae], encoded by IPK1 (YDR315C)
   enzyme: inositol (1,3,4,5,6)-pentakisphosphate 2-kinase [Arabidopsis thaliana], encoded by IPK1
   follows step 3

Genes (9): IPK2, ITPKB, ITPKC, IPMK, ITPKA, IPK2β, IPK2α, IPPK, IPK1

Identifier: PWY-6361
Synonyms: phytate biosynthesis
Pathway class: Phytate Biosynthesis
Part of: superpathway of 1D-myo-inositol hexakisphosphate biosynthesis (plants)
Linked pathways: phytate -> inositol diphosphates biosynthesis; D-myo-inositol (1,4,5)-trisphosphate -> D-myo-inositol (1,4,5)-trisphosphate biosynthesis
Expected taxonomic range: Fungi
